Ortholog: CTD kinase subunit gamma
KEGG ortholog K15565
Symbol: CTK3

## Functional classification
KEGG Orthology (KO) > Brite Hierarchies > Protein families: genetic information processing > Transcription machinery
Transcription machinery > Eukaryotic type > RNA polymerase II system > Other transcription-related factors > CTDK-I complex
Transcription machinery > Eukaryotic type > RNA polymerase I system > Other transcription-related factors > CTDK-I complex

## Genes in model organisms
Saccharomyces cerevisiae (budding yeast): CTK3
Schizosaccharomyces pombe (fission yeast): lsg1

## References
Bouchoux C et al. CTD kinase I is involved in RNA polymerase I transcription. Nucleic Acids Res 32:5851-60 (2004) PMID:15520468
